Organism: Arabidopsis thaliana
Source: PlantGSEA

Genes (42):
AGY1, ALB3, ALB4, APG2, AT1G29310, AT1G48160, AT1G48900, AT1G52600, AT1G67650, AT1G67680, AT1G78720, AT2G34250, AT2G39960, AT2G43640, AT3G08980, AT3G15710, AT3G20920, AT3G48570, AT3G49100, AT4G24920, AT4G30600, AT5G05670, AT5G28750, AT5G49500, AT5G50460,
AT5G60460, AT5G61970, AT5G66970, ATERDJ2A, ATHSRP54A, BIP1, BIP2, CPFTSY, CPSRP54, OXA1, OXA1L, PLSP1, Plsp2A, SCY1, SEC61 BETA, SECA2, TPP

Protein export

Gene list: KEGG_PROTEIN_EXPORT
The protein export is the active transport of proteins from the cytoplasm to the exterior of the cell, or to the periplasmic compartment in Gram-negative bacteria. The sec dependent pathway is the general protein export system that transports newly synthesized proteins into or across the cell membrane. The translocation channel is formed from a conserved trimeric membrane protein complex, called the Sec61/SecY complex. The twin-arginine translocation (Tat) pathway is another protein transport system that transports folded proteins in bacteria, archaea, and chloroplasts. Many Tat systems comprise three functionally different membrane proteins, TatA, TatB, and TatC, but TatA and TatE seem to have overlapping functions, with TatA having by far the more important role.
Authors: Liming Lai and Xijin Ge
Collection: KEGG
